MIR96: innate immunity interactions
Curated in InnateDB. Organism: Homo sapiens.

EGR1 interacts with MIR96 (physical association; MIR96 dna). chromatin immunoprecipitation assay, lymphocyte, chronic myeloid leukemia cell line, PMID 20811575